SCTR: pathway-derived functional interactions
Reactome functional interaction network. Organism: Homo sapiens.

SCTR is acted on by [catalysis, same complex, shared input] GNAS, GNB1, GNG2.
SCTR is acted on by [catalysis, shared input] ADORA2B.
SCTR is functionally linked, without direction, to [same complex, shared input] SCT.